Ckm (MGI:MGI:88413)
GO-CAM causal activity model. Organism: Mus musculus.

Annotated activities:
- Ckm has creatine kinase activity; occurs in plasma [direct assay: PMID 6583703]
- Ckm has creatine kinase activity [direct assay: PMID 16371353]
- Ckm acts causally upstream of or within phosphocreatine metabolic process [author statement supported by traceable reference: PMID 11459927]
- Ckm acts causally upstream of or within phosphocreatine biosynthetic process [direct assay: PMID 15601660]
Other statements:
- Ckm (located in extracellular region) [direct assay: PMID 24177035]